Organism: Homo sapiens
Category: Drug Action

## Description
Bivalirudin is a direct thrombin inhibitor that treats heparin-induced thrombocytopenia and prevents thrombosis. It binds reversibly to the active site of thrombin inhibiting its activation of fibrinogen and coagulation factor XIII. Without the conversion of fibrinogen into fibrin the formation of a thrombus is stopped. Inactivation of coagulation factor XIII further inhibits blood clot formation, as this factor is responsible for stabilizing cross-linking fibrin creating the meshwork for the clot. This drug is commonly administered intravenously and is metabolized by proteolytic cleavage. Bivalirudin is cleared from plasma by the renal system and proteolytic cleavage. This drug interacts with food, echinacea needs to be avoided in addition to herbs and supplements that have anticoagulant and antiplatelet activity. These herbs and supplements include ginger, garlic, bilberry, danshen, piracetam and ginkgo biloba.

## Proteins
Coagulation factor VII (F7, P08709); Tissue factor (F3, P13726); Coagulation factor IX (F9, P00740); Prothrombin (F2, P00734); Coagulation factor VIII (F8, P00451); Coagulation factor V (F5, P12259); Coagulation factor X (F10, P00742); Plasminogen (PLG, P00747)

## Compounds and other labels in the diagram
Calcium

## References
PMID 16466327, PMID 17381384, PMID 16553503

Pathway: Bivalirudin Action Pathway (PW128039)